(2S)-naringenin + reduced [NADPH--hemoprotein reductase] + O2 = (2S)-2-hydroxynaringenin + oxidized [NADPH--hemoprotein reductase] + H2O + H(+)
Rhea reaction RHEA:57588

Left side:
- (2S)-naringenin [(S)-naringenin]: CHEBI:17846; formula C15H12O5, charge 0; SMILES O=C1C[C@@H](c2ccc(O)cc2)Oc2cc(O)cc(O)c21
- reduced [NADPH--hemoprotein reductase]: GENERIC:11964; reactive part FMNH2 (CHEBI:57618)
- O2 [dioxygen]: CHEBI:15379; formula O2, charge 0; SMILES O=O
Right side:
- (2S)-2-hydroxynaringenin: CHEBI:141994; formula C15H12O6, charge 0; SMILES O=C1C[C@@](O)(c2ccc(O)cc2)Oc2cc(O)cc(O)c21
- oxidized [NADPH--hemoprotein reductase]: GENERIC:11965; reactive part FMN (CHEBI:58210)
- H2O [water]: CHEBI:15377; formula H2O, charge 0; SMILES O
- H(+) [hydron]: CHEBI:15378; formula H, charge 1; SMILES [H+]
Reaction SMILES (left to right): O=C1C[C@@H](C2=CC=C(O)C=C2)OC2=CC(O)=CC(O)=C12.CC1=C(C)C=C2C(=C1)NC1=C(NC(=O)NC1=O)N2C[C@H](O)[C@H](O)[C@H](O)COP(=O)([O-])[O-].O=O>>O=C1C[C@@](O)(C2=CC=C(O)C=C2)OC2=C1C(O)=CC(O)=C2.CC1=C(C)C=C2C(=C1)/N=C1/C(=O)[N-]C(=O)N=C1N2C[C@H](O)[C@H](O)[C@H](O)COP(=O)([O-])[O-].[H]O[H].[H+]
Status: approved, chemically balanced.
Gene Ontology function: GO:0102469 naringenin 2-hydroxylase activity
Cross-references: MetaCyc RXN-14069
Specific form of: a flavanone + reduced [NADPH--hemoprotein reductase] + O2 = a 2-hydroxyflavanone + oxidized [NADPH--hemoprotein reductase] + H2O + H(+) (RHEA:57584)

Enzymes curated in Swiss-Prot (2 proteins, 2 organisms):
- Glycyrrhiza echinata (Licorice): CYP93B1, (2S)-flavanone 2-hydroxylase (P93149; physiological direction left-to-right; experimental; PMID:9708921)
- Oryza sativa subsp. japonica (Rice): CYP93G2, Cytochrome P450 93G2 (Q5VRI5; physiological direction left-to-right; experimental; PMID:20647377)

Literature: PMID:20647377, PMID:9708921
